FMN biosynthesis in Sulfurisphaera tokodaii (strain DSM 16993 / JCM 10545 / NBRC 100140 / 7) (Sulfolobus tokodaii)

Class: Cofactor biosynthesis

Sub-pathway: FMN from riboflavin (CTP route)
Step 1 of 1: Riboflavin kinase, gene ribK (STK_12800), UniProt Q971U9, EC 2.7.1.161
  riboflavin + CTP = CDP + FMN + H(+) [RHEA:25021]
  Cofactors: Mg(2+)
  Function: Catalyzes the CTP-dependent phosphorylation of riboflavin (vitamin B2) to form flavin mononucleotide (FMN).
  Evidence for the pathway: by sequence model
